Regulon: PurR regulon
Organism: Bacillus halodurans C-125
Source: RegPrecise 3
Regulator type: Transcription factor
Regulation mode: repressor
Size: 25 genes in 9 operons
Method: comparative genomics reconstruction; positions are relative to the first gene's start codon
Biological process: Purine metabolism
Effector: 5-phosphoribosyl 1-pyrophosphate
Regulator family: PurR
Regulator locus tag: BH0062
Regulog: PurR - Bacillales

Regulated operons:
- xpt-BH1513. Site: AAACACGAATAAAT-(16)-ATTCATTCGTTTTT at -301 (score 9.1). Genes: xpt (BH1514): Xanthine phosphoribosyltransferase (EC 2.4.2.22); BH1513: Xanthine permease.
- glyA. Site: GAACATGAAAGTTT-(16)-AATTATGCGGAAAT at -130 (score 6.7). Genes: glyA (BH3765): Serine hydroxymethyltransferase (EC 2.1.2.1).
- BH1470. Site: AAAAACGAACATTA-(17)-CAATATTCGATTAA at -119 (score 8.9). Genes: BH1470: Uncharacterized FAD-dependent dehydrogenase.
- purR-yabJ. Site: GAAACCGTATGAAA-(16)-AAATATTCGGTTTT at -57 (score 8.6). Genes: purR (BH0062): Transcriptional repressor of the purine biosinthesis, PurR family; yabJ (BH0063): Translation initiation inhibitor, yjgF family.
- purE-purK-purB-purC-purS-purQ-purL-purF-purM-purN-purH-purD. Site: AAAAACGAACATTG-(16)-TATTGTTCGAGTTT at -353 (score 9.4). Genes: purE (BH0623): Phosphoribosylaminoimidazole carboxylase catalytic subunit (EC 4.1.1.21); purK (BH0624): Phosphoribosylaminoimidazole carboxylase ATPase subunit (EC 4.1.1.21); purB (BH0625): Adenylosuccinate lyase (EC 4.3.2.2); purC (BH0626): Phosphoribosylaminoimidazole-succinocarboxamide synthase (EC 6.3.2.6); purS (BH0627): Phosphoribosylformylglycinamidine synthase, PurS subunit (EC 6.3.5.3); purQ (BH0628): Phosphoribosylformylglycinamidine synthase, glutamine amidotransferase subunit (EC 6.3.5.3); purL (BH0629): Phosphoribosylformylglycinamidine synthase, synthetase subunit (EC 6.3.5.3); purF (BH0630): Amidophosphoribosyltransferase (EC 2.4.2.14); purM (BH0631): Phosphoribosylformylglycinamidine cyclo-ligase (EC 6.3.3.1); purN (BH0632): Phosphoribosylglycinamide formyltransferase (EC 2.1.2.2); purH (BH0633): IMP cyclohydrolase (EC 3.5.4.10) / Phosphoribosylaminoimidazolecarboxamide formyltransferase (EC 2.1.2.3); purD (BH0634): Phosphoribosylamine--glycine ligase (EC 6.3.4.13).
- pbuG. Site: TAAGACGAATATTA-(16)-TAATGTTCGTCTTT at -294 (score 9.3). Genes: pbuG (BH0608): Hypoxanthine/guanine permease PbuG.
- purA. Site: TGAACCGAACAAAT-(17)-AAATGTTCGGATTT at -134 (score 8.7). Genes: purA (BH4028): Adenylosuccinate synthetase (EC 6.3.4.4).
- nusB-folD. Site: GAAAACGAAAGTTG-(17)-AATTGTTCTGTTTT at -129 (score 7.9). Genes: nusB (BH2785): Transcription termination factor; folD (BH2784): Methylenetetrahydrofolate dehydrogenase (NADP+) (EC 1.5.1.5) / Methenyltetrahydrofolate cyclohydrolase (EC 3.5.4.9).
- BH2816-gcvPA-gcvPB. Site: AAACGAGATTTTAA-(17)-TAACGTTCTTTTTT at -117 (score 6.6). Genes: BH2816: Aminomethyltransferase (glycine cleavage system T protein) (EC 2.1.2.10); gcvPA (BH2815): Glycine dehydrogenase [decarboxylating] (glycine cleavage system P1 protein) (EC 1.4.4.2); gcvPB (BH2814): Glycine dehydrogenase [decarboxylating] (glycine cleavage system P2 protein) (EC 1.4.4.2).
